Caption: Proposed therapeutic mechanisms of hAECs in COVID-19. (1) SARS-CoV-2 enters the respiratory system and attaches to ACE2 receptors located on the basolateral membrane of type II alveolar cells. ACE2 damage would result in AT1 accumulation in alveoli that could induce vasoconstriction, inflammation, fibrosis, and apoptosis of alveolar epithelial cells. (2) Interferons, especially type I, are released from infected type II alveolar cells that defend against the invading virus. (3.1) M1 macrophages are activated in the immune response process that release IL-1, IL-6, IL-8, TNF-alpha, G-CSF-alpha, MCP, IL-17, and IL-5. These factors activate the CD4+, CD8+, and Th17 T cells. (3.2) MDC, IL-5, and TNF-alpha have chemotaxis effects that cause the migration of leukocytes to the alveolar space. (3.3) IL-1β secreted by M1 macrophages could activate the hAECs. (4) Activated CD4+, CD8+, Th17 cause inflammation and cytokine storm that damage the endothelial and epithelial cells and alveolar fluid accumulation. T cells also have chemotaxis properties that can call the hAECs to the alveolar space. (5.1) hAECs release PGE-2, IL-10, and MIF that inhibit the activation of macrophages, CD4+, CD8+, and Th17 cells and modulate cytokine-producing inflammatory cells. (5.2) hAECs induce inhibitory cytokine production in T -helper 2 through IL-5 signaling cascade. (5.3) hAECs can be differentiated into alveolar cells that regenerate damaged lung tissue. (5.4) hAECs secrete AMPs such as HBD1, HBD2, HBD3, secretory leukocyte protease inhibitor, and elafin. AMPs play an essential role in the early immune response that reduces the spread of the virus. Furthermore, they have antimicrobial properties that prevent nosocomial infection. (5.5) HLA-G presented by hAECs can regulate the differentiation of Treg cells, preventing hyperinflammatory responses. This feature also reduces the chance of immune rejection in the human body. (5.6) Activated hAECs release some exosomes which contain regenerative agents and PI3K‐Akt pathway activators that induce M1 to M2 macrophage polarization. (5.7) hAECs release surfactants and TIMP that prevent the accumulation of the fluid in the alveoli. (6) hAECs secrete two types of glycosaminoglycans, perlecan and hyaluronic acid, that inhibit thrombosis. Thus, hAECs could play an important role as an inhibitor of clot formation in coagulation dysregulation caused by COVID-19. Abbreviations: hAECs, human amnion epithelial cells; ACE, angiotensin-converting enzyme; AT1, angiotensin 1; IL, interleukin; G-CSF, granulocyte colony-stimulating factor; MCP, monocyte chemoattractant protein; MDC, macrophage-derived chemokine; PGE, prostaglandin; MIF, macrophage migration inhibitory factor; AMPs, antimicrobial peptides; HBD, human beta-defensin; HLA, human leukocyte antigen; TIMP, inhibitor of metalloproteinase
Paper: Human placenta-derived amniotic epithelial cells as a new therapeutic hope for COVID-19-associated acute respiratory distress syndrome (ARDS) and systemic inflammation. Amirhesam Babajani, et al. Stem Cell Res Ther. 2022;13:126. PMC8949831, F1
Pathway figure: Human placenta-derived amniotic epithelial cells as a new therapeutic hope for COVID-19-associated acute respiratory distress syndrome (ARDS) and systemic inflammation
